FGF signalling
Organism: Homo sapiens
Source: CellChatDB v2

Ligand -> receptor pairs (+ joins subunits):
1. FGF1 -> FGFR1 (secreted signaling; PMID 4393358)
2. FGF1 -> FGFR2 (secreted signaling; PMID 4393358)
3. FGF1 -> FGFR3 (secreted signaling; PMID 4393358)
4. FGF1 -> FGFR4 (secreted signaling; PMID 4393358)
5. FGF2 -> FGFR1 (secreted signaling; PMID 4393358)
6. FGF2 -> FGFR2 (secreted signaling; PMID 4393358)
7. FGF2 -> FGFR3 (secreted signaling; PMID 4393358)
8. FGF2 -> FGFR4 (secreted signaling; PMID 4393358)
9. FGF4 -> FGFR1 (secreted signaling; PMID 4393358)
10. FGF4 -> FGFR2 (secreted signaling; PMID 4393358)
11. FGF4 -> FGFR3 (secreted signaling; PMID 4393358)
12. FGF4 -> FGFR4 (secreted signaling; PMID 4393358)
13. FGF5 -> FGFR1 (secreted signaling; PMID 4393358)
14. FGF5 -> FGFR2 (secreted signaling; PMID 4393358)
15. FGF5 -> FGFR3 (secreted signaling; PMID 4393358)
16. FGF5 -> FGFR4 (secreted signaling; PMID 4393358)
17. FGF6 -> FGFR1 (secreted signaling; PMID 4393358)
18. FGF6 -> FGFR2 (secreted signaling; PMID 4393358)
19. FGF6 -> FGFR3 (secreted signaling; PMID 4393358)
20. FGF6 -> FGFR4 (secreted signaling; PMID 4393358)
21. FGF7 -> FGFR1 (secreted signaling; PMID 4393358)
22. FGF7 -> FGFR2 (secreted signaling; PMID 4393358)
23. FGF3 -> FGFR1 (secreted signaling; PMID 4393358)
24. FGF3 -> FGFR2 (secreted signaling; PMID 4393358)
25. FGF10 -> FGFR1 (secreted signaling; PMID 4393358)
26. FGF10 -> FGFR2 (secreted signaling; PMID 4393358)
27. FGF22 -> FGFR2 (secreted signaling; PMID 4393358)
28. FGF8 -> FGFR1 (secreted signaling; PMID 4393358)
29. FGF8 -> FGFR2 (secreted signaling; PMID 4393358)
30. FGF8 -> FGFR3 (secreted signaling; PMID 4393358)
31. FGF8 -> FGFR4 (secreted signaling; PMID 4393358)
32. FGF17 -> FGFR1 (secreted signaling; PMID 4393358)
33. FGF17 -> FGFR2 (secreted signaling; PMID 4393358)
34. FGF17 -> FGFR3 (secreted signaling; PMID 4393358)
35. FGF17 -> FGFR4 (secreted signaling; PMID 4393358)
36. FGF18 -> FGFR1 (secreted signaling; PMID 4393358)
37. FGF18 -> FGFR2 (secreted signaling; PMID 4393358)
38. FGF18 -> FGFR3 (secreted signaling; PMID 4393358)
39. FGF18 -> FGFR4 (secreted signaling; PMID 4393358)
40. FGF9 -> FGFR1 (secreted signaling; PMID 4393358)
41. FGF9 -> FGFR2 (secreted signaling; PMID 4393358)
42. FGF9 -> FGFR3 (secreted signaling; PMID 4393358)
43. FGF9 -> FGFR4 (secreted signaling; PMID 4393358)
44. FGF20 -> FGFR1 (secreted signaling; PMID 4393358)
45. FGF20 -> FGFR2 (secreted signaling; PMID 4393358)
46. FGF20 -> FGFR3 (secreted signaling; PMID 4393358)
47. FGF20 -> FGFR4 (secreted signaling; PMID 4393358)
48. FGF16 -> FGFR1 (secreted signaling; PMID 4393358)
49. FGF16 -> FGFR2 (secreted signaling; PMID 4393358)
50. FGF16 -> FGFR3 (secreted signaling; PMID 4393358)
51. FGF16 -> FGFR4 (secreted signaling; PMID 4393358)
52. FGF19 -> FGFR1 (secreted signaling; PMID 4393358)
53. FGF19 -> FGFR2 (secreted signaling; PMID 4393358)
54. FGF19 -> FGFR3 (secreted signaling; PMID 4393358)
55. FGF19 -> FGFR4 (secreted signaling; PMID 4393358)
56. FGF21 -> FGFR1 (secreted signaling; PMID 4393358)
57. FGF21 -> FGFR3 (secreted signaling; PMID 4393358)
58. FGF23 -> FGFR1 (secreted signaling; PMID 4393358)
59. FGF23 -> FGFR3 (secreted signaling; PMID 4393358)
60. FGF23 -> FGFR4 (secreted signaling; PMID 4393358)

Co-inhibitory receptors: IL17RD
Co-stimulatory receptors: KL, KLB
Ligand-side genes: FGF1 (Fibroblast growth factor 1); FGF10 (Fibroblast growth factor 10); FGF16 (Fibroblast growth factor 16); FGF17 (Fibroblast growth factor 17); FGF18 (Fibroblast growth factor 18); FGF19 (Fibroblast growth factor 19); FGF2 (Fibroblast growth factor 2); FGF20 (Fibroblast growth factor 20); FGF21 (Fibroblast growth factor 21); FGF22 (Fibroblast growth factor 22); FGF23 (Fibroblast growth factor 23); FGF3 (Fibroblast growth factor 3); FGF4 (Fibroblast growth factor 4); FGF5 (Fibroblast growth factor 5); FGF6 (Fibroblast growth factor 6); FGF7 (Fibroblast growth factor 7); FGF8 (Fibroblast growth factor 8); FGF9 (Fibroblast growth factor 9)
Receptor genes: FGFR1 (Fibroblast growth factor receptor 1); FGFR2 (Fibroblast growth factor receptor 2); FGFR3 (Fibroblast growth factor receptor 3); FGFR4 (Fibroblast growth factor receptor 4)